apple polyphenol extract
Rattus norvegicus, Comparative Toxicogenomics Database, MeSH C526219

Interactions in context:
- [Dietary Sucrose co-treated with Dietary Fats co-treated with apple polyphenol extract] results in increased expression of AEBP1 mRNA (PMID 23529981)
- apple polyphenol extract inhibits the reaction [[Dietary Sucrose co-treated with Dietary Fats] results in decreased methylation of AQP7 promoter] (PMID 23529981)
- [Dietary Sucrose co-treated with Dietary Fats co-treated with apple polyphenol extract] results in increased expression of AQP7 mRNA (PMID 23529981)
- apple polyphenol extract inhibits the reaction [Aspirin results in increased expression of HBEGF mRNA] (PMID 18482463)
- apple polyphenol extract inhibits the reaction [Aspirin results in increased expression of HBEGF protein] (PMID 18482463)
- apple polyphenol extract inhibits the reaction [[Dietary Sucrose co-treated with Dietary Fats] results in increased expression of LEP mRNA] (PMID 23529981)
- apple polyphenol extract inhibits the reaction [[Dietary Sucrose co-treated with Dietary Fats] results in increased methylation of LEP promoter] (PMID 23529981)
- apple polyphenol extract inhibits the reaction [[Dietary Sucrose co-treated with Dietary Fats] results in increased expression of PLIN1 mRNA] (PMID 23529981)
- [Dietary Sucrose co-treated with Dietary Fats co-treated with apple polyphenol extract] results in increased expression of PPARGC1A mRNA (PMID 23529981)
- [Dietary Sucrose co-treated with Dietary Fats co-treated with apple polyphenol extract] results in increased methylation of PPARGC1A promoter (PMID 23529981)
- apple polyphenol extract inhibits the reaction [Aspirin results in increased expression of PTGS2 mRNA] (PMID 18482463)
- apple polyphenol extract inhibits the reaction [Aspirin results in increased expression of PTGS2 protein] (PMID 18482463)

Effects on cell and tissue processes:
- apple polyphenol extract inhibits the reaction [Ethanol affects adult feeding behavior] (PMID 32360496)
- apple polyphenol extract inhibits the reaction [[Ethanol affects glutathione metabolic process] which results in decreased abundance of Glutathione], in Hippocampus (PMID 32360496)
- apple polyphenol extract inhibits the reaction [[Ethanol affects lipid catabolic process] which results in increased abundance of Malondialdehyde], in Hippocampus (PMID 32360496)
- apple polyphenol extract inhibits the reaction [Ethanol affects memory] (PMID 32360496)
- apple polyphenol extract inhibits the reaction [Ethanol results in increased neuron death], in CA1 Region, Hippocampal, Pyramidal Cells, Neurons (PMID 32360496)
- apple polyphenol extract inhibits the reaction [Ethanol results in increased neuron death], in CA1 Region, Hippocampal, Nissl Bodies (PMID 32360496)
- apple polyphenol extract inhibits the reaction [[Ethanol affects nitric oxide metabolic process] which results in increased abundance of Nitric Oxide], in Hippocampus (PMID 32360496)
